N(7)-methylguanine-tRNA biosynthesis in Campylobacter jejuni subsp. jejuni serotype O:2 (strain ATCC 700819 / NCTC 11168)

Class: tRNA modification

Member: tRNA (guanine-N(7)-)-methyltransferase, gene trmB (Cj1278c), UniProt Q9PN20, EC 2.1.1.33
  guanosine(46) in tRNA + S-adenosyl-L-methionine = N(7)-methylguanosine(46) in tRNA + S-adenosyl-L-homocysteine [RHEA:42708]
  Function: Catalyzes the formation of N(7)-methylguanine at position 46 (m7G46) in tRNA.
  Evidence for the pathway: by sequence model
